YPQ2 (SGD:S000002760)
GO-CAM causal activity model. Organism: Saccharomyces cerevisiae S288C.

Annotated activities:
- YPQ2 has basic amino acid transmembrane transporter activity [mutant phenotype: PMID 23169667]
- YPQ2 acts causally upstream of or within L-arginine transmembrane export from vacuole [mutant phenotype: PMID 42114997]
- YPQ2 acts in basic amino acid transmembrane export from vacuole [mutant phenotype: PMID 23169667]
Other statements:
- YPQ2 (located in fungal-type vacuole membrane) [direct assay: PMID 23169667]
- YPQ2 (located in fungal-type vacuole membrane) [high throughput direct assay: PMID 14562095]